Pathway figure: Pathways Activated during Human Asthma Exacerbation as Revealed by Gene Expression Patterns in Blood
Paper: Pathways Activated during Human Asthma Exacerbation as Revealed by Gene Expression Patterns in Blood. Unnur S. Bjornsdottir, et al. PLoS One. 2011;6(7):e21902. PMC3136489, F10
Candidate Homo sapiens genes, from OCR of the figure and alias matching: GRB2, LYN, CSK, PTEN, BTK, BLNK, PLCG2, MTOR, BAD, UNK, ETS1, EGR1
Candidate Mus musculus genes, from OCR of the figure and alias matching: Grb2, Lyn, Csk, Pten, Btk, Blnk, Plcg2, ras, Mtor, Bad, Unk, Ets1, Bc1

Caption: Shown in red are B-cell receptor signaling pathway components that are up-regulated in Subgroup Y exacerbations.
